Ortholog: endothelin-2
KEGG ortholog K16367
Symbol: EDN2

[Pathways]
  cAMP signaling pathway (map04024)
  Neuroactive ligand-receptor interaction (map04080)
  Vascular smooth muscle contraction (map04270)
  Renin secretion (map04924)

[Genes in model organisms]
  Homo sapiens (human): EDN2
  Mus musculus (house mouse): Edn2
  Rattus norvegicus (rat): Edn2
  Danio rerio (zebrafish): si:ch211-202p1.5, 567978, edn2

[References]
  Kedzierski RM and Yanagisawa M. Endothelin system: the double-edged sword in health and disease. Annu Rev Pharmacol Toxicol 41:851-76 (2001) doi:10.1146/annurev.pharmtox.41.1.851
